ModelSEED biochemistry: compounds

(1S,3R)-3-(2,2-Dichloroethenyl)-2,2-dimethylcyclopropanecarboxylate (cpd21086): formula C8H9Cl2O2, charge -1, mass 208.0; SMILES CC1(C)[C@@H](C=C(Cl)Cl)[C@@H]1C(=O)[O-]; InChIKey LLMLSUSAKZVFOA-UJURSFKZSA-M; synonyms (1S,3R)-3-(2,2-dichloroethenyl)-2,2-dimethylcyclopropanecarboxlate; (1S,3R)-3-(2,2-dichlorovinyl)-2,2-dimethylcyclopropanecarboxylate; KEGG C19844; MetaCyc CPD-13114; ChEBI 62531; reaction: H2O + trans-Permethrin => H+ + (3-Phenoxyphenyl)methanol + (1S,3R)-3-(2,2-Dichloroethenyl)-2,2-dimethylcyclopropanecarboxylate (rxn16572)
HIV1 protease (cpd21091): KEGG C19849
4-O-Phosphohygromycin B (cpd21092): formula C20H39N3O16P, charge 1, mass 607.0; SMILES C[NH2+][C@H]1C[C@@H]([NH3+])[C@H](O)[C@@H](O[C@@H]2O[C@H](CO)[C@H](O)[C@@H]3OC4(O[C@H]23)O[C@H]([C@@H]([NH3+])CO)[C@H](O)[C@H](O)[C@H]4O)[C@@H]1OP(=O)([O-])[O-]; InChIKey SYTZKXOAVUXHFS-MFXOAIQNSA-O; KEGG C19850; reaction: ATP + Hygromycin B <=> ADP + H+ + 4-O-Phosphohygromycin B (rxn16577)
trans,polycis-Polyprenyl diphosphate (cpd21095): formula C20H34O7P2, charge -2; KEGG C19853; reaction: H+ + Isopentenyldiphosphate + (2Z,6E)-Farnesyl diphosphate <=> PPi + trans,polycis-Polyprenyl diphosphate (rxn16579)
D-Glc-beta-(1->4)-Glc-alpha-1-diphospho-ditrans,octacis-undecaprenol (cpd21098): formula C67H110O17P2, charge -2, mass 1250.0; SMILES CC(C)=CCC/C(C)=C/CC/C(C)=C/CC/C(C)=C\CC/C(C)=C\CC/C(C)=C\CC/C(C)=C\CC/C(C)=C\CC/C(C)=C\CC/C(C)=C\CC/C(C)=C\COP(=O)([O-])OP(=O)([O-])O[C@H]1O[C@H](CO)[C@@H](O[C@@H]2O[C@H](CO)[C@@H](O)[C@H](O)[C@H]2O)[C@H](O)[C@H]1O; InChIKey HHYLATBINJGPSB-DJAXFCFISA-L; synonyms beta-D-Glc-(1->4)-alpha-D-Glc-di-trans,octa-cis-undecaprenyl diphosphate; KEGG C19856; ChEBI 61247; reaction: GDP-mannose + D-Glc-beta-(1->4)-Glc-alpha-1-diphospho-ditrans,octacis-undecaprenol <=> GDP + H+ + D-Man-alpha-(1->3)-D-Glc-beta-(1->4)-D-Glc-alpha-1-diphospho-ditrans,octacis-undecaprenol (rxn16581)
2-Methoxy-6-all-trans-polyprenyl-1,4-benzoquinol (cpd21100): formula C17H24O3, charge 0; KEGG C19858; reaction: S-Adenosyl-L-methionine + 2-Methoxy-6-all-trans-polyprenyl-1,4-benzoquinol <=> S-Adenosyl-homocysteine + H+ + 6-Methoxy-3-methyl-2-all-trans-polyprenyl-1,4-benzoquinol (rxn16585)
6-Methoxy-3-methyl-2-all-trans-polyprenyl-1,4-benzoquinol (cpd21101): formula C18H26O3, charge 0; KEGG C19859; reaction: S-Adenosyl-L-methionine + 2-Methoxy-6-all-trans-polyprenyl-1,4-benzoquinol <=> S-Adenosyl-homocysteine + H+ + 6-Methoxy-3-methyl-2-all-trans-polyprenyl-1,4-benzoquinol (rxn16585)
2-Hydroxy fatty acid (cpd21102): KEGG C19860; reaction: H2O2 + Fatty acid <=> H2O + 2-Hydroxy fatty acid (rxn16588)
3-Hydroxy fatty acid (cpd21103): KEGG C19861; reaction: H2O2 + Fatty acid <=> H2O + 3-Hydroxy fatty acid (rxn16589)
Lupan-3beta,20-diol (cpd21104): formula C30H52O2, charge 0, mass 444.0; SMILES CC(C)(O)[C@@H]1CC[C@]2(C)CC[C@]3(C)[C@H](CC[C@@H]4[C@@]5(C)CC[C@H](O)C(C)(C)[C@@H]5CC[C@]43C)[C@@H]12; InChIKey YDNYDUBBAZTLTQ-LIVJDELJSA-N; synonyms (3beta)-lupane-3,20-diol; 3,20-dihydroxylupane; 3beta,20-Dihydroxylupane; 3beta,20-dihydroxylupane; Monogynol A; KEGG C19863; MetaCyc CPD-6951; ChEBI 62735; reaction: H2O + Squalene 2,3-oxide => Lupan-3beta,20-diol (rxn16591)
trans-Permethrin (cpd21105): formula C21H20Cl2O3, charge 0, mass 390.0; SMILES CC1(C)[C@@H](C=C(Cl)Cl)[C@@H]1C(=O)OCc1cccc(Oc2ccccc2)c1; InChIKey RLLPVAHGXHCWKJ-PKOBYXMFSA-N; synonyms (-)-trans-permethrin; 1S-trans-Permethrin; 3-phenoxybenzyl (1S,3R)-3-(2,2-dichloroethenyl)-2,2-dimethylcyclopropanecarboxylate; KEGG C19864; MetaCyc CPD-13112; ChEBI 62523; reaction: H2O + trans-Permethrin => H+ + (3-Phenoxyphenyl)methanol + (1S,3R)-3-(2,2-Dichloroethenyl)-2,2-dimethylcyclopropanecarboxylate (rxn16572)
N-Acetyl-beta-D-galactosaminyl-(1->3)-beta-D-galactosyl-(1->4)-beta-D-glucosylceramide (cpd21107): formula C39H69N2O18R, charge 0; SMILES *C(=O)NC(CO[C@@H]1O[C@H](CO)[C@@H](O[C@@H]2O[C@H](CO)[C@H](O)[C@H](O[C@@H]3O[C@H](CO)[C@H](O)[C@H](O)[C@H]3NC(C)=O)[C@H]2O)[C@H](O)[C@H]1O)C(O)/C=C\CCCCCCCCCCCCC; KEGG C19866
4,6-CH3(COO-)C-D-Man-beta-(1->4)-D-GlcA-beta-(1->2)-D-Man-alpha-(1->3)-D-Glc-beta-(1->4)-D-Glc-alpha-1-diphospho-ditrans,octacis-undecaprenol (cpd21111): formula C88H138O35P2, charge -4, mass 1820.0; SMILES CC(C)=CCC/C(C)=C/CC/C(C)=C/CC/C(C)=C\CC/C(C)=C\CC/C(C)=C\CC/C(C)=C\CC/C(C)=C\CC/C(C)=C\CC/C(C)=C\CC/C(C)=C\COP(=O)([O-])OP(=O)([O-])O[C@H]1O[C@H](CO)[C@@H](O[C@@H]2O[C@H](CO)[C@@H](O)[C@H](O[C@H]3O[C@H](CO)[C@@H](O)[C@H](O)[C@@H]3O[C@@H]3O[C@H](C(=O)[O-])[C@@H](O[C@@H]4O[C@@H]5COC(C)(C(=O)[O-])O[C@H]5[C@H](O)[C@@H]4O)[C@H](O)[C@H]3O)[C@H]2O)[C@H](O)[C@H]1O; InChIKey RIYSMWRELQLQLB-JFOSXXDBSA-J; synonyms 4,6-CH3(CO2H)C-beta-D-Man-(1->4)-beta-D-GlcA-(1->2)-alpha-D-Man-(1->3)-beta-D-Glc-(1->4)-alpha-D-Glc-1-diphospho-ditrans,polycis-undecaprenol(4-); 4,6-CH3(COOH)C-beta-D-Man-(1->4)-beta-D-GlcA-(1->2)-alpha-D-Man-(1->3)-beta-D-Glc-(1->4)-alpha-D-Glc-1-diphospho-ditrans,polycis-undecaprenol(4-); 4,6-Me(CO2H)C-beta-D-Man-(1->4)-beta-D-GlcA-(1->2)-alpha-D-Man-(1->3)-beta-D-Glc-(1->4)-alpha-D-Glc-1-diphospho-ditrans,polycis-undecaprenol(4-); 4,6-Me(COOH)C-beta-D-Man-(1->4)-beta-D-GlcA-(1->2)-alpha-D-Man-(1->3)-beta-D-Glc-(1->4)-alpha-D-Glc-di-trans,octa-cis-undecaprenyl diphosphate; 4,6-O-(1-carboxyethylidene)-beta-D-Man-(1->4)-beta-D-GlcA-(1->2)-alpha-D-Man-(1->3)-beta-D-Glc-(1->4)-alpha-D-Glc-1-diphospho-ditrans,polycis-undecaprenol(4-); 4,6-O-(1-carboxyethylidene)-beta-D-Manp-(1->4)-beta-D-GlcpA-(1->2)-alpha-D-Manp-(1->3)-beta-D-Glcp-(1->4)-alpha-D-Glcp-1-diphospho-ditrans,polycis-undecaprenol(4-); KEGG C19870; ChEBI 62860; reaction: Phosphoenolpyruvate + D-Man-beta-(1->4)-GlcA-beta-(1->2)-D-Man-alpha-(1->3)-D-Glc-beta-(1->4)-D-Glc-alpha-1-diphospho-ditrans,octacis-undecaprenol => Phosphate + 4,6-CH3(COO-)C-D-Man-beta-(1->4)-D-GlcA-beta-(1->2)-D-Man-alpha-(1->3)-D-Glc-beta-(1->4)-D-Glc-alpha-1-diphospho-ditrans,octacis-undecaprenol (rxn16604)
N-Formyl-4-amino-5-aminomethyl-2-methylpyrimidine (cpd21112): formula C7H10N4O, charge 0, mass 166.0; SMILES Cc1ncc(CNC=O)c(N)n1; InChIKey PVWNFAGYFUUDRC-UHFFFAOYSA-N; synonyms 2-Methyl-4-amino-5-(formylaminomethyl)pyrimidine; 2-methyl-4-amino-5-formylaminomethylpyrimidine; N-[(4-amino-2-methylpyrimidin-5-yl)methyl]formamide; FAMP; N-[(4-azanyl-2-methyl-pyrimidin-5-yl)methyl]methanamide; formylaminopyrimidine; KEGG C19872; MetaCyc CPD-13577; ChEBI 85895; reaction: H2O + N-Formyl-4-amino-5-aminomethyl-2-methylpyrimidine => Formate + 4-Amino-5-aminomethyl-2-methylpyrimidine (rxn23044)
alpha-Kdo-(2->8)-[alpha-Kdo-(2->4)]-alpha-Kdo-(2->4)-alpha-Kdo-(2->6)-lipid IVA (cpd21116): formula C100H170N2O51P2, charge -8, mass 2284.0; SMILES CCCCCCCCCCC[C@@H](O)CC(=O)N[C@H]1[C@H](OC[C@H]2O[C@H](OP(=O)([O-])[O-])[C@H](NC(=O)C[C@H](O)CCCCCCCCCCC)[C@@H](OC(=O)C[C@H](O)CCCCCCCCCCC)[C@@H]2O)O[C@H](CO[C@]2(C(=O)[O-])C[C@@H](O[C@]3(C(=O)[O-])C[C@@H](O[C@]4(C(=O)[O-])C[C@@H](O)[C@@H](O)[C@@H]([C@H](O)CO)O4)[C@@H](O)[C@@H]([C@H](O)CO[C@]4(C(=O)[O-])C[C@@H](O)[C@@H](O)[C@@H]([C@H](O)CO)O4)O3)[C@@H](O)[C@@H]([C@H](O)CO)O2)[C@@H](OP(=O)([O-])[O-])[C@@H]1OC(=O)C[C@H](O)CCCCCCCCCCC; InChIKey YUDIFBNYJUUXNK-CHQVSXKGSA-F; synonyms Kdo4-lipid IVA; KEGG C19876; MetaCyc CPD-12285; ChEBI 86236; reaction: CMP-KDO + alpha-Kdo-(2->8)-alpha-Kdo-(2->4)-alpha-Kdo-(2->6)-lipid IVA => CMP + H+ + alpha-Kdo-(2->8)-[alpha-Kdo-(2->4)]-alpha-Kdo-(2->4)-alpha-Kdo-(2->6)-lipid IVA (rxn16608)
4-O-Phospho-alpha-Kdo-(2->6)-lipid IVA (cpd21117): formula C76H136N2O33P3, charge -7, mass 1704.0; SMILES CCCCCCCCCCC[C@@H](O)CC(=O)N[C@H]1[C@H](OC[C@H]2O[C@H](OP(=O)([O-])[O-])[C@H](NC(=O)C[C@H](O)CCCCCCCCCCC)[C@@H](OC(=O)C[C@H](O)CCCCCCCCCCC)[C@@H]2O)O[C@H](CO[C@]2(C(=O)[O-])C[C@@H](OP(=O)([O-])[O-])[C@@H](O)[C@@H]([C@H](O)CO)O2)[C@@H](OP(=O)([O-])[O-])[C@@H]1OC(=O)C[C@H](O)CCCCCCCCCCC; InChIKey IAPZNWXPUSJMBU-ACUQGRCXSA-G; synonyms 4-O-phospho-alpha-Kdo-(2->6)-lipid IVA (E. coli); phospho-3-deoxy-D-manno-octulosonyl-lipid IVA; KEGG C19877; MetaCyc CPD-12286; ChEBI 61589; reaction: ATP + KDO-lipid IV(A) <=> ADP + H+ + 4-O-Phospho-alpha-Kdo-(2->6)-lipid IVA (rxn16609)
D-glycero-D-manno-Heptose 7-phosphate (cpd21122): formula C7H13O10P, charge -2, mass 290.0; SMILES O=P([O-])([O-])OC[C@@H](O)[C@H]1OC(O)[C@@H](O)[C@@H](O)[C@@H]1O; InChIKey SDADNVAZGVDAIM-NNPWBXLPSA-L; KEGG C19882; BiGG gmhep7p; reaction: Sedoheptulose7-phosphate <=> D-glycero-D-manno-Heptose 7-phosphate (rxn39958)
alpha-Kdo-(2->4)-alpha-Kdo-(2->6)-[4-P-L-Ara4N]-lipid IVA (cpd21123): formula C89H159N3O40P2, charge -4, mass 1975.0; SMILES CCCCCCCCCCC[C@@H](O)CC(=O)N[C@H]1[C@H](OC[C@H]2O[C@H](OP(=O)([O-])[O-])[C@H](NC(=O)C[C@H](O)CCCCCCCCCCC)[C@@H](OC(=O)C[C@H](O)CCCCCCCCCCC)[C@@H]2O)O[C@H](CO[C@]2(C(=O)[O-])C[C@@H](O[C@]3(C(=O)[O-])C[C@@H](O)[C@@H](O)[C@@H]([C@H](O)CO)O3)[C@@H](O)[C@@H]([C@H](O)CO)O2)[C@@H](OP(=O)([O-])O[C@H]2OC[C@H]([NH3+])[C@H](O)[C@H]2O)[C@@H]1OC(=O)C[C@H](O)CCCCCCCCCCC; InChIKey QIVGFRSPDCVBFZ-FMIAHSSQSA-J; synonyms 4'-alpha-L-Ara4N-alpha-KDO-(2->4)-alpha-KDO-(2->6)-lipid IVA; 4'-alpha-L-Ara4N-alpha-Kdo-(2->4)-alpha-KDO-(2->6)-lipid IVA; KEGG C19883; MetaCyc CPD-13352; reaction: kdo2-lipid iva + Undecaprenyl phosphate alpha-L-Ara4N <=> di-trans,poly-cis-Undecaprenyl phosphate + alpha-Kdo-(2->4)-alpha-Kdo-(2->6)-[4-P-L-Ara4N]-lipid IVA (rxn16616)
alpha-Kdo-(2->4)-alpha-Kdo-(2->6)-[4-P-L-Ara4N]-lipid A (cpd21130): formula C115H207N3O42P2, charge -4, mass 2367.0; SMILES CCCCCCCCCCCCCC(=O)O[C@H](CCCCCCCCCCC)CC(=O)O[C@@H]1[C@@H](NC(=O)C[C@@H](CCCCCCCCCCC)OC(=O)CCCCCCCCCCC)[C@H](OC[C@H]2O[C@H](OP(=O)([O-])[O-])[C@H](NC(=O)C[C@H](O)CCCCCCCCCCC)[C@@H](OC(=O)C[C@H](O)CCCCCCCCCCC)[C@@H]2O)O[C@H](CO[C@]2(C(=O)[O-])C[C@@H](O[C@]3(C(=O)[O-])C[C@@H](O)[C@@H](O)[C@@H]([C@H](O)CO)O3)[C@@H](O)[C@@H]([C@H](O)CO)O2)[C@H]1OP(=O)([O-])O[C@H]1OC[C@H]([NH3+])[C@H](O)[C@H]1O; InChIKey LXMYMRJTVHRJDS-QKIYZXJESA-J; KEGG C19890; reaction: kdo2-lipid a + Undecaprenyl phosphate alpha-L-Ara4N <=> di-trans,poly-cis-Undecaprenyl phosphate + alpha-Kdo-(2->4)-alpha-Kdo-(2->6)-[4-P-L-Ara4N]-lipid A (rxn16623)
10-epi-gamma-Eudesmol (cpd21133): formula C15H26O, charge 0, mass 222.0; SMILES CC1=C2C[C@H](C(C)(C)O)CC[C@]2(C)CCC1; InChIKey WMOPMQRJLLIEJV-DOMZBBRYSA-N; synonyms 10-epi-eudesm-4-en-11-ol; 10alpha-Eudesm-4-en-11-ol; 2-[(2R,4aS)-4a,8-dimethyl-1,2,3,4,4a,5,6,7-octahydronaphthalen-2-yl]propan-2-ol; gamma-eudesmol; KEGG C19893; MetaCyc CPD-11433; ChEBI 62514; reaction: H2O + Farnesyldiphosphate => PPi + 10-epi-gamma-Eudesmol (rxn16631)
4'-Methoxyflavanone (cpd21135): formula C16H14O3, charge 0, mass 254.0; SMILES COc1ccc(C2CC(=O)c3ccccc3O2)cc1; InChIKey QIUYUYOXCGBABP-UHFFFAOYSA-N; KEGG C19895; reaction: S-Adenosyl-L-methionine + 4'-Hydroxyflavanone <=> S-Adenosyl-homocysteine + H+ + 4'-Methoxyflavanone (rxn16634)
Debromohymenialdisine (cpd21136): formula C11H11N5O2, charge 0, mass 245.0; SMILES N=C1NC(=O)/C(=C2\CCNC(=O)c3[nH]ccc32)N1; InChIKey JYRJOQGKGMHTOO-VURMDHGXSA-N; synonyms (Z)-Debromohymenialdisine; DBH; KEGG C19897
Manzamine A (cpd21137): formula C36H46N4O, charge 2, mass 548.0; SMILES O[C@]12C=C(c3nccc4c3[nH]c3ccccc34)[C@@H]3CC[NH+](CCCC/C=C/CC1)C[C@@]31C[C@@H]3/C=C\CCCC[NH+]3[C@H]12; InChIKey FUCSLKWLLSEMDQ-SHIWRGCWSA-P; synonyms Keramamine A; KEGG C19898
Dolastatin 15 (cpd21138): formula C45H69N6O9, charge 1, mass 836.0; SMILES COC1=CC(=O)N(C(=O)[C@@H](OC(=O)C2CCCN2C(=O)[C@@H]2CCCN2C(=O)[C@H](C(C)C)N(C)C(=O)[C@@H](NC(=O)[C@H](C(C)C)[NH+](C)C)C(C)C)C(C)C)[C@H]1Cc1ccccc1; InChIKey LQKSHSFQQRCAFW-CTESYDLCSA-O; synonyms NSC 617668; KEGG C19899
12-epi-Scalaradial (cpd21139): formula C27H40O4, charge 0, mass 428.0; SMILES CC(=O)O[C@@H]1C[C@@H]2[C@@]3(C)CCCC(C)(C)[C@@H]3CC[C@@]2(C)[C@@H]2CC=C(C=O)[C@H](C=O)[C@@]12C; InChIKey ADWFEADZGIHPDE-VYGQJASISA-N; KEGG C19900
Luffariellolide (cpd21140): formula C25H38O3, charge 0, mass 386.0; SMILES CC1=C(CC/C(C)=C/CC/C(C)=C/CCC2=CC(=O)OC2O)C(C)(C)CCC1; InChIKey JPWPYTMXSXYUPG-QZPYEDBESA-N; KEGG C19901